Organism: Homo sapiens

Components:
- REC8 (Meiotic recombination protein REC8 homolog, UniProt O95072)
- SMC1B (Structural maintenance of chromosomes protein 1B, UniProt Q8NDV3)
- STAG3 (Cohesin subunit SA-3, UniProt Q9UJ98)
- SMC3 (Structural maintenance of chromosomes protein 3, UniProt Q9UQE7)

Evidence: biological system reconstruction evidence based on paralogy evidence used in manual assertion (ECO:0005546)
References: PMID 30479058, PMID 32409525, PMID 24797474

Complex: Nuclear meiotic cohesin complex, REC8 variant
Complex Portal accession: CPX-7442
Also called: Cohesin complex

Required for sister chromatid cohesion during meiotic cell division, which enables cells to attach sister kinetochores to microtubules with opposing polarity (bi-orientation) and subsequently resists the tendency of these microtubules to pull chromatids toward opposite spindle poles. STAG3 is only expressed in germ cells and certain cancer types.

Properties: Before the commencement of replication, the cohesin complex is loaded onto DNA. The arms of the SMC1/3 molecules embrace the DNA, thereby forming a ring of approx. 40 nm diameter. The homologous ATPases SMC1 and SMC3 heterodimerize through their hinge domains with their head domains locked together by REC8. Cohesion might be generated as the replication fork passes through the ring, entrapping both sister chromatids inside. At the metaphase to anaphase transition, REC8 is cleaved by separase, thereby opening the lock of the SMC1/3 head domains. The ring opens and sister chromatids can be pulled to opposite spindle poles. REC8 is required to efficiently recruit meiotic axis proteins and evenly distribute these along the meiotic chromosomes. STAGs bind REC8 and provide docking sites for other regulators.

Gene Ontology: chromatin binding (GO:0003682); establishment of meiotic sister chromatid cohesion (GO:0034089); nucleus (GO:0005634); meiotic cohesin complex (GO:0030893)